Tumor Microenvironment Factors That Promote Resistance to Immune Checkpoint Blockade Therapy
The Tumor Microenvironment Factors That Promote Resistance to Immune Checkpoint Blockade Therapy. Bonnie L. Russell, et al. Front Oncol. 2021;11:641428. PMC8276693, F1

CTLA-4 and PDL-1 ligation interferes with glucose metabolism in activated T cells. The ligation of PD-1 blocks the activation of PI3K and consequently the Akt signalling pathway resulting the inhibition of glycolysis. CTLA-4 accomplishes the same outcome by activating the phosphatase PP2A.
